# hsa-miR-95-5p

Organism: Homo sapiens
Source: miRTarBase
Content: experimentally tested microRNA to target interactions; genes are those of the organism named

Repressed targets with strong evidence (1):
- ESR2 (estrogen receptor 2): Flow, qRT-PCR, Western blot; PMID 27393650

Weak evidence from HITS-CLIP, PMID 19536157 (5):
FCMR, LAPTM4B, NCKAP1, ODAPH, ZNF460

Weak evidence from HITS-CLIP, PMID 23313552 (5):
- CENPK (centromere protein K)
- HFE (homeostatic iron regulator)
- HYCC2 (hyccin PI4KA lipid kinase complex subunit 2)
- SPAG9 (sperm associated antigen 9)
- WARS1 (tryptophanyl-tRNA synthetase 1)

Weak evidence from HITS-CLIP, PMID 23824327 (6):
ITPRIPL2 NPAP1 ARPC1B TLR6 SOX4 INTU

Weak evidence from HITS-CLIP, PMID 27418678 (2):
- ACTC1 (actin alpha cardiac muscle 1)
- DUSP18 (dual specificity phosphatase 18)

Weak evidence from Microarray, qRT-PCR, PMID 25964059 (1):
GLI2

Weak evidence from PAR-CLIP, HITS-CLIP, PMID 21572407 (1):
CRCP

Weak evidence from PAR-CLIP, PMID 20371350 (20):
DLX4 MCTS1 HIC2 MRPL35 SUV39H2 SPIN4 FOXJ3 TNRC6C PDXP LRRC58 AK4 MOCS2 LRPAP1 MEX3A HOXC8 DEPDC1B PAWR LIMCH1 ZNF567 DDX21

Weak evidence from PAR-CLIP, PMID 21572407 (16):
ACVR1, AGO2, ARF1, B3GNT2, CHAC1, CIDEC, OCRL, OTUD7B, RDH11, RPL7L1, SCD, SLC25A46, YTHDC1, YY2, ZBTB43, ZNF224

Weak evidence from PAR-CLIP, PMID 22012620 (24):
USP9Y SREBF1 AASDH ZNF223 ZNF699 FAM168B LRP6 DCP2 P2RY1 COMMD6 TMEM220 CNNM3 TMEM200C MDM2 FOXP2 MMADHC PTBP2 USP51 SHLD1 FBXO22 PER1 NKIRAS2 PSD3 AVPI1

Weak evidence from PAR-CLIP, PMID 22100165 (9):
- AGGF1 (angiogenic factor with G-patch and FHA domains 1)
- CACNG8 (calcium voltage-gated channel auxiliary subunit gamma 8)
- INTS6 (integrator complex subunit 6)
- ITM2B (integral membrane protein 2B)
- MRAS (muscle RAS oncogene homolog)
- SYT11 (synaptotagmin 11)
- TBX18 (T-box transcription factor 18)
- TMEM117 (transmembrane protein 117)
- WDR35 (WD repeat domain 35)

Weak evidence from PAR-CLIP, PMID 22291592 (1):
FEM1C

Weak evidence from PAR-CLIP, PMID 23446348 (11):
CREBL2, LMLN, GRPEL2, ZNF711, SRPK1, DDX3X, METAP2, USP8, FLCN, NABP1, EN2

Weak evidence from PAR-CLIP, PMID 23592263 (13):
ATP6V0B, AKAP11, PPIL4, TRIP4, RAB14, CCNT2, EEIG2, REL, GTF2A1, FOXB1, AGPAT5, VEGFA, SNAPIN

Weak evidence from PAR-CLIP, PMID 24398324 (5):
E2F7, MED13, CPEB2, SUCO, CEP55

Weak evidence from PAR-CLIP, PMID 26701625 (2):
- ARHGDIA (Rho GDP dissociation inhibitor alpha)
- REEP4 (receptor accessory protein 4)

Weak evidence from PAR-CLIP, PMID 27292025 (6):
ARL6IP1, CRK, DGKB, MREG, PHLPP2, RAPGEF1
